GHSR
Organism: Homo sapiens
Protein name: Growth hormone secretagogue receptor type 1

Ligands in cell-cell communication lists:
GHRL (Appetite-regulating hormone): listed by Baccin 2019 (via LIANA), CellCall (via LIANA), CellChatDB (via LIANA), CellChatDB v2, CellPhoneDB (via LIANA), CellPhoneDB v5, CellTalkDB, Cellinker (via LIANA), ConnectomeDB2025, EMBRACE (via LIANA), Guide to Pharmacology (via LIANA), HPMR (via LIANA), LIANA consensus, LRdb, NicheNet v1, NicheNet v2, OmniPath ligrecextra, Pavlicev 2017, Qiao 2014, Ramilowski 2015, connectomeDB2020, iTALK; GHRELIN signalling; secreted signaling; KEGG: hsa04080; Signaling by Growth hormone-releasing hormone; ligand-receptor; secreted ligand; literature supported; stimulation; PMID 29233536, 10604470, 15905359, 10628755, 12907757, 21402696, 11314756, 11227737, 15070777, 35027551, 34417468
CORT (Cortistatin): listed by Baccin 2019 (via LIANA), CellPhoneDB (via LIANA), CellTalkDB, Cellinker (via LIANA), ConnectomeDB2025, EMBRACE (via LIANA), LIANA consensus, LRdb, NicheNet v1, NicheNet v2, OmniPath ligrecextra, Qiao 2014, Ramilowski 2015, connectomeDB2020, iTALK; secreted ligand; literature supported; stimulation; PMID 11227737, 12161511
GHRH (Somatoliberin): listed by CellChatDB (via LIANA), CellChatDB v2, Cellinker (via LIANA), ConnectomeDB2025, LIANA consensus, NicheNet v2; GHRH signalling; secreted signaling; PMID 19088192
LEAP2 (Liver-expressed antimicrobial peptide 2): listed by CellPhoneDB (via LIANA), Cellinker (via LIANA), ConnectomeDB2025, LIANA consensus, NicheNet v2, connectomeDB2020; secreted ligand; PMID 29233536
PENK (Proenkephalin-A): listed by CellPhoneDB v5, OmniPath ligrecextra; ligand-receptor
(-)-Morphine: listed by MetaLinksDB; metabolite binding; score 445
2-Arachidonyl Glycerol ether: listed by MetaLinksDB; metabolite binding; score 341; score 340
AGT (Angiotensinogen): listed by NicheNet v1; predicted
ANXA1 (Annexin A1): listed by NicheNet v1; predicted
APP (Amyloid-beta precursor protein): listed by NicheNet v1; predicted
AVP (Vasopressin-neurophysin 2-copeptin): listed by NicheNet v1; predicted
Acetaldehyde: listed by MetaLinksDB; metabolite binding; score 322
Acetylcholine: listed by MetaLinksDB; metabolite activation; score 927
Adenosine: listed by MetaLinksDB; metabolite binding; score 300
Alfentanil: listed by MetaLinksDB; metabolite binding; score 273
Amitriptyline: listed by MetaLinksDB; metabolite binding; score 286
Amoxapine: listed by MetaLinksDB; metabolite binding; score 214
Amphetamine: listed by MetaLinksDB; metabolite binding; score 376
Anandamide: listed by MetaLinksDB; metabolite binding; score 269
CCK (Cholecystokinin): listed by NicheNet v1; predicted
Carvedilol: listed by MetaLinksDB; metabolite binding; score 274
Chlorpromazine: listed by MetaLinksDB; metabolite binding; score 267
Ciprofloxacin: listed by MetaLinksDB; metabolite binding; score 282
Clenbuterol: listed by MetaLinksDB; metabolite binding; score 276
Cyclohexylamine: listed by MetaLinksDB; metabolite binding; score 307
D-Mannose: listed by MetaLinksDB; metabolite binding; score 322
Desipramine: listed by MetaLinksDB; metabolite binding; score 280
Dopamine: listed by MetaLinksDB; metabolite binding; score 538
EDN1 (Endothelin-1): listed by NicheNet v1; predicted
EDN2 (Endothelin-2): listed by NicheNet v1; predicted
EDN3 (Endothelin-3): listed by NicheNet v1; predicted
F2 (Prothrombin): listed by NicheNet v1; predicted
GAST (Gastrin): listed by NicheNet v1; predicted
GCG (Pro-glucagon): listed by NicheNet v1; predicted
GNRH1 (Progonadoliberin-1): listed by NicheNet v1; predicted
GRP (Gastrin-releasing peptide): listed by NicheNet v1; predicted
Glycine: listed by MetaLinksDB; metabolite binding; score 339
HCRT (Hypocretin neuropeptide precursor): listed by NicheNet v1; predicted
Histamine: listed by MetaLinksDB; metabolite binding; score 935; metabolite activation
KISS1 (Metastasis-suppressor KiSS-1): listed by NicheNet v1; predicted
KNG1 (Kininogen-1): listed by NicheNet v1; predicted
NMB (Neuromedin-B): listed by NicheNet v1; predicted
NMS (Neuromedin-S): listed by NicheNet v1; predicted
NMU (Neuromedin-U): listed by NicheNet v1; predicted
NPFF (Pro-FMRFamide-related neuropeptide FF): listed by NicheNet v1; predicted
NPS (Neuropeptide S): listed by NicheNet v1; predicted
NTS (Neurotensin/neuromedin N): listed by NicheNet v1; predicted
Norepinephrine: listed by MetaLinksDB; metabolite binding; score 940
Nortriptyline: listed by MetaLinksDB; metabolite binding; score 286
OXT (Oxytocin-neurophysin 1 proprotein): listed by NicheNet v1; predicted
Oxymetazoline: listed by MetaLinksDB; metabolite binding; score 270
PA(16:0/16:0): listed by MetaLinksDB; metabolite binding; score 322
PE(16:0/16:0): listed by MetaLinksDB; metabolite binding; score 322
PMCH (Pro-MCH): listed by NicheNet v1; predicted
PROK1 (Prokineticin-1): listed by NicheNet v1; predicted
PROK2 (Prokineticin-2): listed by NicheNet v1; predicted
Palmitic acid: listed by MetaLinksDB; metabolite binding; score 945; metabolite activation
Polyoxyethylene 40 monostearate: listed by MetaLinksDB; metabolite binding; score 287
Prazosin: listed by MetaLinksDB; metabolite binding; score 366
Prostaglandin E1: listed by MetaLinksDB; metabolite binding; score 271
Prostaglandin E2: listed by MetaLinksDB; metabolite binding; score 934
QRFP (Orexigenic neuropeptide QRFP): listed by NicheNet v1; predicted
Retinal: listed by MetaLinksDB; metabolite binding; score 322
SAA1 (Serum amyloid A-1 protein): listed by NicheNet v1; predicted
Serotonin: listed by MetaLinksDB; metabolite binding; score 928
TAC1 (Protachykinin-1): listed by NicheNet v1; predicted
TAC3 (Tachykinin-3): listed by NicheNet v1; predicted
TRH (Pro-thyrotropin-releasing hormone): listed by NicheNet v1; predicted
Tamsulosin: listed by MetaLinksDB; metabolite binding; score 325
Thioproperazine: listed by MetaLinksDB; metabolite binding; score 275
Thromboxane A2: listed by MetaLinksDB; metabolite inhibition; score 921
Thymidine: listed by MetaLinksDB; metabolite binding; score 205
Trazodone: listed by MetaLinksDB; metabolite binding; score 209
Trehalose: listed by MetaLinksDB; metabolite binding; score 322
UTS2 (Urotensin-2): listed by NicheNet v1; predicted
UTS2B (Urotensin-2B): listed by NicheNet v1; predicted
Uridine 5'-diphosphate: listed by MetaLinksDB; metabolite binding; score 917
Valsartan: listed by MetaLinksDB; metabolite binding; score 417; metabolite activation
XCL1 (Lymphotactin): listed by NicheNet v1; predicted
XCL2 (Cytokine SCM-1 beta): listed by NicheNet v1; predicted
beta-Ionone: listed by MetaLinksDB; metabolite binding; score 322